PLN (phospholamban)
Signalling relations curated in SPIKE. Organism: Homo sapiens.

Interacts with: SLN (IP) [PMID 16189514]; S100A1 (IP) [PMID 16189514]; ATP2A2 (IP) [PMID 16189514]; DMPK (Y2H) [PMID 17145710]